A compound

## Properties
  Formula: C17H17N2
  Exact mass: 249.1392
  Mol weight: 249.3303

## Classification
  Pesticides > Pesticides > Herbicides > Pyrazole herbicides

This compound is Difenzoquat.
KEGG compound C18717

## Cross-references
  CAS: 49866-87-7
  PubChem: 124489391
  ChEBI: 81910
